Enzyme: chlorophenol O-methyltransferase
EC 2.1.1.136
Class: Transferases > Transferring one-carbon groups > Methyltransferases
Systematic name: S-adenosyl-L-methionine:trichlorophenol O-methyltransferase
Also called: halogenated phenol O-methyltransferase; trichlorophenol O-methyltransferase

Reaction:
- S-adenosyl-L-methionine + trichlorophenol = S-adenosyl-L-homocysteine + trichloroanisole

Reactions in KEGG:
- S-Adenosyl-L-methionine + 2,4,6-Trichlorophenol <=> S-Adenosyl-L-homocysteine + 2,4.6-Trichloroanisole (R05754)

Substrates:
- S-adenosyl-L-methionine; trichlorophenol

Products:
- S-adenosyl-L-homocysteine; trichloroanisole

Comment:
- The enzyme from the fungus Trichoderma sp. virgatum, when cultured in the presence of halogenated phenol, also acts on a range of mono-, di- and trichlorophenols.

Orthologs:
- chlorophenol O-methyltransferase (CMT1, K28796)

History:
- EC 2.1.1.136 created 2000

References:
- Kikuchi T and Oe T. Halogenated phenol O-methyltransferase, its production and deodorization using the same. Chem Abstr 127:27468 (1994)
